# N-acylglucosamine 2-epimerase (RENBP, UniProt P51606)

Organism: Homo sapiens
EC: 5.1.3.8
Copies in the complex: 2

## Reactions catalysed
N-Acetyl-D-glucosamine <=> N-Acetylmannosamine

## Function
Catalyzes the interconversion of N-acetylglucosamine to N-acetylmannosamine. Binds to renin forming a protein complex called high molecular weight (HMW) renin and inhibits renin activity. Involved in the N-glycolylneuraminic acid (Neu5Gc) degradation pathway: although human is not able to catalyze formation of Neu5Gc due to the inactive CMAHP enzyme, Neu5Gc is present in food and must be degraded.